Possible Homo sapiens genes, matched automatically to the figure's text: FGF8, FGF5, FGF6, FGF9, FGF4, FGF10, FGF11, FGF7, FGF16, FGF21, FGF22, MAPK1, FGF3, FGF12, FGF13, FGF23, FGF17, FGF20, FGF2, FGF19, FGF18, FGF1, FGF14, MAPK3

Caption: Sepsis inhibits fibroblast growth factor (FGF)-mediated repair of the pulmonary endothelial glycocalyx. At baseline, pulmonary endothelial cells project a long glycocalyx/endothelial surface layer (ESL) into the vessel lumen that is maintained in part via exostosin-1 (Ext) expression (left). Injury by either infusion of heparinase or sepsis causes disruption of the pulmonary endothelial ESL and release of heparin sulfate (HS) fragments. Physiologic repair of the ESL after heparinase injury occurs rapidly because HS fragments activate FGF signaling, which leads both to activation of existing Ext as well as Erk-mediated up-regulation of additional Ext, resulting in rapid reconstitution of the ESL. In contrast, repair after sepsis-induced injury is significantly delayed because sepsis leads to inhibition of fibroblast growth factor receptor 1 (FGFR) signaling and subsequent suppression of the FGF-mediated pathway that is necessary for Ext activation and up-regulation.
Paper: Endothelial Glycocalyx Repair: Building a Wall to Protect the Lung during Sepsis. Alicia N. Rizzo, et al. Am J Respir Cell Mol Biol. 2017 Jun;56(6):687-688. PMC5516297, F1
Pathway figure: Sepsis inhibits fibroblast growth factor (FGF)-mediated repair of the pulmonary endothelial glycocalyx
